A KEGG ortholog group

Name of this ortholog: heterogeneous nuclear ribonucleoprotein U-like protein 2
KEGG ortholog K28611
Symbol: HNRNPUL2

[Genes in model organisms]
- Homo sapiens (human): HNRNPUL2
- Rattus norvegicus (rat): Hnrnpul2
